Organism: Methanococcus maripaludis (strain C5 / ATCC BAA-1333)

Member: Lactaldehyde dehydrogenase, gene MmarC5_0090, UniProt A4FW36, EC 1.2.1.22
  (S)-lactaldehyde + NAD(+) + H2O = (S)-lactate + NADH + 2 H(+) [RHEA:14277]
  Function: Involved in F420 biosynthesis through the oxidation of lactaldehyde to lactate.
Member: 2-amino-5-formylamino-6-ribosylaminopyrimidin-4(3H)-one 5'-monophosphate deformylase, gene arfB (MmarC5_1701), UniProt A4G0L4, EC 3.5.1.102
  2-amino-5-formylamino-6-(5-phospho-D-ribosylamino)pyrimidin-4(3H)-one + H2O = 2,5-diamino-6-(1-D-ribosylamino)pyrimidin-4(3H)-one 5'-phosphate + formate + H(+) [RHEA:27282]
  Cofactors: Fe(2+), Zn(2+)
  Evidence for the pathway: by sequence model
Member: 2-phospho-L-lactate guanylyltransferase, gene cofC (MmarC5_1561), UniProt A4G074, EC 2.7.7.68
  (2S)-2-phospholactate + GTP + H(+) = (2S)-lactyl-2-diphospho-5'-guanosine + diphosphate [RHEA:63424]
  Evidence for the pathway: by sequence model
Member: 2-phospho-L-lactate transferase, gene cofD (MmarC5_1234), UniProt A4FZ98, EC 2.7.8.28
  (2S)-lactyl-2-diphospho-5'-guanosine + 7,8-didemethyl-8-hydroxy-5-deazariboflavin = oxidized coenzyme F420-0 + GMP + H(+) [RHEA:63444]
  Cofactors: Mg(2+)
  Evidence for the pathway: by sequence model
Member: L-fuculose phosphate aldolase, gene fucA (MmarC5_0403), UniProt A4FWY9, EC 4.1.2.17
  L-fuculose 1-phosphate = (S)-lactaldehyde + dihydroxyacetone phosphate [RHEA:12933]
  Cofactors: Zn(2+)
  Function: Involved in the biosynthesis of the coenzyme F420 which requires phospholactate produced via the aldol cleavage of L-fuculose 1-phosphate and the NAD(+)-dependent oxidation of (S)-lactaldehyde. Catalyzes the reversible cleavage of L-fuculose 1-phosphate (Fuc1P) to yield dihydroxyacetone phosphate (DHAP) and S-lactaldehyde.
  Evidence for the pathway: by similarity

Pathway: coenzyme F420 biosynthesis (cofactor biosynthesis) in Methanococcus maripaludis (strain C5 / ATCC BAA-1333).
